A human disease entry

Genes
  ATR (ATR checkpoint kinase)

Pathways
  Fanconi anemia pathway (hsa03460)
  Cell cycle (hsa04110)
  p53 signaling pathway (hsa04115)
  Cellular senescence (hsa04218)

Networks
  Double-strand break repair (nt06506)
  Interstrand crosslink repair (nt06508)

The disease described above: Familial cutaneous telangiectasia and cancer syndrome
KEGG disease H02576
Category: Congenital malformation

Familial cutaneous telangiectasia and cancer syndrome (FCTCS) is an autosomal dominant disease caused by germline mutations in ATR. ATR is an essential regulator of genome integrity. It controls and coordinates DNA-replication origin firing, replication-fork stability, cell-cycle checkpoints, and DNA repair.

Classification
  Human diseases in ICD-11 classification > 20 Developmental anomalies > Multiple developmental anomalies or syndromes > LD2D  Phakomatoses or hamartoneoplastic syndromes
  Pathway-based classification of diseases > Replication and repair > nt06506  Double-strand break repair
  Pathway-based classification of diseases > Replication and repair > nt06508  Interstrand crosslink repair

Cross-references
  ICD-11: LD2D.Y
  OMIM: 614564

References
  Tanaka A et al. Germline mutation in ATR in autosomal- dominant oropharyngeal cancer syndrome. Am J Hum Genet 90:511-7 (2012) doi:10.1016/j.ajhg.2012.01.007
